RHEA:36703: carbapenam-3-carboxylate synthase

Enzyme classification: EC 6.3.3.6, carbapenam-3-carboxylate synthase
Equation: (2S,5S)-5-carboxymethylproline + ATP = (3S,5S)-carbapenam-3-caboxylate + AMP + diphosphate + H(+)
Left side:
- (2S,5S)-5-carboxymethylproline [(5S)-5-(carboxymethyl)-L-proline(1−)]: CHEBI:73962; formula C7H10NO4, charge -1; SMILES O=C([O-])C[C@@H]1CC[C@@H](C(=O)[O-])[NH2+]1
- ATP [ATP(4−)]: CHEBI:30616; formula C10H12N5O13P3, charge -4; SMILES Nc1ncnc2c1ncn2[C@@H]1O[C@H](COP(=O)([O-])OP(=O)([O-])OP(=O)([O-])[O-])[C@@H](O)[C@H]1O
Right side:
- (3S,5S)-carbapenam-3-caboxylate [(3S,5S)-carbapenam-3-carboxylate]: CHEBI:73939; formula C7H8NO3, charge -1; SMILES O=C([O-])[C@@H]1CC[C@H]2CC(=O)N21
- AMP [adenosine 5'-monophosphate(2−)]: CHEBI:456215; formula C10H12N5O7P, charge -2; SMILES Nc1ncnc2c1ncn2[C@@H]1O[C@H](COP(=O)([O-])[O-])[C@@H](O)[C@H]1O
- diphosphate [diphosphate(3−)]: CHEBI:33019; formula HO7P2, charge -3; SMILES O=P([O-])([O-])OP(=O)([O-])O
- H(+) [hydron]: CHEBI:15378; formula H, charge 1; SMILES [H+]
Reaction SMILES (left to right): O=C([O-])C[C@@H]1CC[C@@H](C(=O)[O-])[NH2+]1.NC1=NC=NC2=C1N=CN2[C@@H]1O[C@H](COP(=O)([O-])OP(=O)([O-])OP(=O)([O-])[O-])[C@@H](O)[C@H]1O>>[H][C@@]12CC[C@@H](C(=O)[O-])N1C(=O)C2.NC1=NC=NC2=C1N=CN2[C@@H]1O[C@H](COP(=O)([O-])[O-])[C@@H](O)[C@H]1O.O=P([O-])([O-])OP(=O)([O-])O.[H+]
Status: approved, chemically balanced.
Cross-references: MetaCyc RXN-8948; KEGG R10556

Enzymes curated in Swiss-Prot (1 proteins, 1 organisms):
- Pectobacterium carotovorum subsp. carotovorum (Erwinia carotovora subsp. carotovora): carA, Carbapenam-3-carboxylate synthase (Q9XB61; experimental; PMID:12820893, PMID:17658887, PMID:19371088)

Literature: PMID:12890666, PMID:12820893, PMID:19371088, PMID:17658887
